Reaction: (9Z,12Z,15Z)-octadecatrienoate + H(+) + H2O2 = CO2 + Aplotaxene + 2 H2O
Mass and charge balanced.
Compounds:
- (9Z,12Z,15Z)-octadecatrienoate (MNXM1108303; chebi:32387), C18H29O2, charge -1, SMILES CC/C=C\C/C=C\C/C=C\CCCCCCCC(=O)[O-]
- H(+) (MNXM1; mnx:PROTON), H, charge 1, SMILES [H+]
- H2O2 (MNXM732620; chebi:16240), H2O2, charge 0, SMILES [H]OO[H]
- CO2 (MNXM13; chebi:16526), CO2, charge 0, SMILES O=C=O
- Aplotaxene (MNXM179350; chebi:81167), C17H28, charge 0, SMILES C=CCCCCC/C=C\C/C=C\C/C=C\CC
- H2O (WATER; mnx:WATER), H2O, charge 0, SMILES [H]O[H]

The same reaction in each source database:
- MetaCyc: alpha-linolenate + hydrogen peroxide + H+ => 1E,8Z,11Z,14Z-heptadecatetraene + CO2 + 2 H2O
- ModelSEED: H2O2 + H+ + Linolenate = 2 H2O + CO2 + 1,8,11,14-heptadecatetraene

Names: alpha-linolenate reductase/decarboxylase; RXN-13257.c

Source identifiers: MetaCyc RXN-13257, ModelSEED rxn23502
MetaNetX MNXR143845
